Skor2 (MGI:MGI:3645984)
GO-CAM causal activity model. Organism: Mus musculus.

Annotated activities:
- Skor2 has SMAD binding; input Smad1 [PMID 21937600]
- Skor2 has SMAD binding; input Smad3 [PMID 21937600]
- Skor2 has chromatin binding; input Pcp2 [PMID 24491816]
- Skor2 has chromatin binding; input Pcp4 [PMID 24491816]
- Skor2 has chromatin binding; input Shh [PMID 24491816]
- Skor2 has chromatin binding; input Slc1a6 [PMID 24491816]
- Skor2 has histone deacetylase binding; input Hdac1 [PMID 21937600]
- Skor2 acts causally upstream of or within negative regulation of BMP signaling pathway [PMID 21937600]
- Skor2 acts causally upstream of or within positive regulation of smoothened signaling pathway [PMID 21937600]
- Skor2 acts causally upstream of or within regulation of dendrite morphogenesis [PMID 21937600]
- Skor2 acts causally upstream of or within cerebellar Purkinje cell differentiation (occurs in cerebellum; results in acquisition of features of Purkinje cell) [PMID 21937600]
- Skor2 acts causally upstream of or within cerebellum morphogenesis [PMID 21937600]
- Skor2 acts causally upstream of or within negative regulation of transcription by RNA polymerase II [PMID 21937600]
- Skor2 acts causally upstream of or within regulation of cerebellar granule cell precursor proliferation [PMID 21937600]
- Skor2 acts causally upstream of or within cell development [PMID 24491816]
- Skor2 acts causally upstream of or within cerebellar Purkinje cell differentiation [PMID 24491816]
- Skor2 acts causally upstream of or within not negative regulation of transforming growth factor beta receptor signaling pathway [PMID 21937600]
Other statements:
- Skor2 (located in nucleus) [PMID 21937600]